# GNA14 (part 2 of 3)
Type: protein
Organism: Homo sapiens
Identifier: O95837
Protein name: Guanine nucleotide-binding protein subunit alpha-14

Curated causal relations that act on it:
FFAR2 (Free fatty acid receptor 2) up-regulates the activity of GNA14 by binding.
  Evidence (PMID 35302493; Homo sapiens, HEK-293A cell; Subtype(s): G14; Source: Bouvier; Cell line: HEK293T (Bouvier); % of 1' G protein subtype (GproteinDb merged): 95%): This study describes the development and validation of a genetically encoded ebBRET-based biosensor platform allowing live-cell mapping of GPCR-G protein coupling preferences covering 12 heterotrimeric G proteins. Profiling of 100 therapeutically relevant human GPCRs resulted in 1500 pathway-specific concentration-response curves and revealed a great diversity of coupling profiles ranging from exquisite selectivity to broad promiscuity.In our dataset, which is the first using unmodified GPCRs and Gα proteins (except for Gs), 29% of the receptors coupled to only one family, whereas others displayed more promiscuity by coupling to 2, 3, or 4 families (36%, 25%, and 10%, respectively).

FFAR4 (Free fatty acid receptor 4) up-regulates the activity of GNA14 by binding.
  Evidence (PMID 31160049; Homo sapiens, HEK-293A cell; GPCR-Ga dataset): Here we systematically quantified ligand-induced interactions between 148 GPCRs and all 11 unique G alpha subunit C-termini. For each receptor, we probed chimeric G alpha subunit activation via a transforming growth factor-alpha (TGF alpha) shedding response in HEK293 cells lacking endogenous Gq/11- and G12/13- signaling.   We defined positive coupling if any member of the subfamily scored LogRAi ≥ -1 and negative coupling if all of the members scored LogRAi < -1 (Figure 3A-B). ROC analysis gives AUC = 0.78 (Figure S4A) when considering high-confidence known coupling data and suggested a threshold of LogRAi ≥ -1.0 for defining true couplings.   The score associated to this interaction has a LogRAi ≥ -1.0.

FPR1 (N-formyl peptide receptor 1) up-regulates the activity of GNA14 by binding.
  Evidence (PMID 31160049; Homo sapiens; GPCR-Ga dataset): Here we systematically quantified ligand-induced interactions between 148 GPCRs and all 11 unique G alpha subunit C-termini. For each receptor, we probed chimeric G alpha subunit activation via a transforming growth factor-alpha (TGF alpha) shedding response in HEK293 cells lacking endogenous Gq/11- and G12/13- signaling.   We defined positive coupling if any member of the subfamily scored LogRAi ≥ -1 and negative coupling if all of the members scored LogRAi < -1 (Figure 3A-B). ROC analysis gives AUC = 0.78 (Figure S4A) when considering high-confidence known coupling data and suggested a threshold of LogRAi ≥ -1.0 for defining true couplings.   The score associated to this interaction has a LogRAi ≥ -1.0.

FPR2 (N-formyl peptide receptor 2) up-regulates the activity of GNA14 by binding.
  Evidence (PMID 31160049; Homo sapiens, HEK-293A cell; GPCR-Ga dataset): Here we systematically quantified ligand-induced interactions between 148 GPCRs and all 11 unique G alpha subunit C-termini. For each receptor, we probed chimeric G alpha subunit activation via a transforming growth factor-alpha (TGF alpha) shedding response in HEK293 cells lacking endogenous Gq/11- and G12/13- signaling.   We defined positive coupling if any member of the subfamily scored LogRAi ≥ -1 and negative coupling if all of the members scored LogRAi < -1 (Figure 3A-B). ROC analysis gives AUC = 0.78 (Figure S4A) when considering high-confidence known coupling data and suggested a threshold of LogRAi ≥ -1.0 for defining true couplings.   The score associated to this interaction has a LogRAi ≥ -1.0.

GALR2 (Galanin receptor type 2) up-regulates the activity of GNA14 by binding.
  Evidence (PMID 31160049; Homo sapiens, HEK-293A cell; GPCR-Ga dataset): Here we systematically quantified ligand-induced interactions between 148 GPCRs and all 11 unique G alpha subunit C-termini. For each receptor, we probed chimeric G alpha subunit activation via a transforming growth factor-alpha (TGF alpha) shedding response in HEK293 cells lacking endogenous Gq/11- and G12/13- signaling.   We defined positive coupling if any member of the subfamily scored LogRAi ≥ -1 and negative coupling if all of the members scored LogRAi < -1 (Figure 3A-B). ROC analysis gives AUC = 0.78 (Figure S4A) when considering high-confidence known coupling data and suggested a threshold of LogRAi ≥ -1.0 for defining true couplings.   The score associated to this interaction has a LogRAi ≥ -1.0.

GALR3 (Galanin receptor type 3) up-regulates the activity of GNA14 by binding.
  Evidence (PMID 31160049; Homo sapiens, HEK-293A cell; GPCR-Ga dataset): Here we systematically quantified ligand-induced interactions between 148 GPCRs and all 11 unique G alpha subunit C-termini. For each receptor, we probed chimeric G alpha subunit activation via a transforming growth factor-alpha (TGF alpha) shedding response in HEK293 cells lacking endogenous Gq/11- and G12/13- signaling.   We defined positive coupling if any member of the subfamily scored LogRAi ≥ -1 and negative coupling if all of the members scored LogRAi < -1 (Figure 3A-B). ROC analysis gives AUC = 0.78 (Figure S4A) when considering high-confidence known coupling data and suggested a threshold of LogRAi ≥ -1.0 for defining true couplings.   The score associated to this interaction has a LogRAi ≥ -1.0.

GCGR (Glucagon receptor) up-regulates the activity of GNA14 by binding.
  Evidence (PMID 35302493; Homo sapiens, HEK-293A cell; Subtype(s): G14; Source: Bouvier; Cell line: HEK293T (Bouvier); % of 1' G protein subtype (GproteinDb merged): 56%): This study describes the development and validation of a genetically encoded ebBRET-based biosensor platform allowing live-cell mapping of GPCR-G protein coupling preferences covering 12 heterotrimeric G proteins. Profiling of 100 therapeutically relevant human GPCRs resulted in 1500 pathway-specific concentration-response curves and revealed a great diversity of coupling profiles ranging from exquisite selectivity to broad promiscuity.In our dataset, which is the first using unmodified GPCRs and Gα proteins (except for Gs), 29% of the receptors coupled to only one family, whereas others displayed more promiscuity by coupling to 2, 3, or 4 families (36%, 25%, and 10%, respectively).

GHSR (Growth hormone secretagogue receptor type 1) up-regulates the activity of GNA14 by binding.
  Evidence (PMID 31160049; Homo sapiens, HEK-293A cell; GPCR-Ga dataset): Here we systematically quantified ligand-induced interactions between 148 GPCRs and all 11 unique G alpha subunit C-termini. For each receptor, we probed chimeric G alpha subunit activation via a transforming growth factor-alpha (TGF alpha) shedding response in HEK293 cells lacking endogenous Gq/11- and G12/13- signaling.   We defined positive coupling if any member of the subfamily scored LogRAi ≥ -1 and negative coupling if all of the members scored LogRAi < -1 (Figure 3A-B). ROC analysis gives AUC = 0.78 (Figure S4A) when considering high-confidence known coupling data and suggested a threshold of LogRAi ≥ -1.0 for defining true couplings.   The score associated to this interaction has a LogRAi ≥ -1.0.
  Evidence (PMID 35302493; Homo sapiens, HEK-293A cell; Subtype(s): G14; Source: Bouvier; Cell line: HEK293T (Bouvier); % of 1' G protein subtype (GproteinDb merged): 89%): This study describes the development and validation of a genetically encoded ebBRET-based biosensor platform allowing live-cell mapping of GPCR-G protein coupling preferences covering 12 heterotrimeric G proteins. Profiling of 100 therapeutically relevant human GPCRs resulted in 1500 pathway-specific concentration-response curves and revealed a great diversity of coupling profiles ranging from exquisite selectivity to broad promiscuity.In our dataset, which is the first using unmodified GPCRs and Gα proteins (except for Gs), 29% of the receptors coupled to only one family, whereas others displayed more promiscuity by coupling to 2, 3, or 4 families (36%, 25%, and 10%, respectively).

GNRHR (Gonadotropin-releasing hormone receptor) up-regulates the activity of GNA14 by binding.
  Evidence (PMID 31160049; Homo sapiens, HEK-293A cell; GPCR-Ga dataset): Here we systematically quantified ligand-induced interactions between 148 GPCRs and all 11 unique G alpha subunit C-termini. For each receptor, we probed chimeric G alpha subunit activation via a transforming growth factor-alpha (TGF alpha) shedding response in HEK293 cells lacking endogenous Gq/11- and G12/13- signaling.   We defined positive coupling if any member of the subfamily scored LogRAi ≥ -1 and negative coupling if all of the members scored LogRAi < -1 (Figure 3A-B). ROC analysis gives AUC = 0.78 (Figure S4A) when considering high-confidence known coupling data and suggested a threshold of LogRAi ≥ -1.0 for defining true couplings.   The score associated to this interaction has a LogRAi ≥ -1.0.
  Evidence (PMID 35302493; Homo sapiens, HEK-293A cell; Subtype(s): G14; Source: Bouvier; Cell line: HEK293T (Bouvier); % of 1' G protein subtype (GproteinDb merged): 92%): This study describes the development and validation of a genetically encoded ebBRET-based biosensor platform allowing live-cell mapping of GPCR-G protein coupling preferences covering 12 heterotrimeric G proteins. Profiling of 100 therapeutically relevant human GPCRs resulted in 1500 pathway-specific concentration-response curves and revealed a great diversity of coupling profiles ranging from exquisite selectivity to broad promiscuity.In our dataset, which is the first using unmodified GPCRs and Gα proteins (except for Gs), 29% of the receptors coupled to only one family, whereas others displayed more promiscuity by coupling to 2, 3, or 4 families (36%, 25%, and 10%, respectively).

GPR119 (Glucose-dependent insulinotropic receptor) up-regulates the activity of GNA14 by binding.
  Evidence (PMID 31160049; Homo sapiens, HEK-293A cell; GPCR-Ga dataset): Here we systematically quantified ligand-induced interactions between 148 GPCRs and all 11 unique G alpha subunit C-termini. For each receptor, we probed chimeric G alpha subunit activation via a transforming growth factor-alpha (TGF alpha) shedding response in HEK293 cells lacking endogenous Gq/11- and G12/13- signaling.   We defined positive coupling if any member of the subfamily scored LogRAi ≥ -1 and negative coupling if all of the members scored LogRAi < -1 (Figure 3A-B). ROC analysis gives AUC = 0.78 (Figure S4A) when considering high-confidence known coupling data and suggested a threshold of LogRAi ≥ -1.0 for defining true couplings.   The score associated to this interaction has a LogRAi ≥ -1.0.

GPR132 (Probable G protein-coupled receptor 132) up-regulates the activity of GNA14 by binding.
  Evidence (PMID 31160049; Homo sapiens, HEK-293A cell; GPCR-Ga dataset): Here we systematically quantified ligand-induced interactions between 148 GPCRs and all 11 unique G alpha subunit C-termini. For each receptor, we probed chimeric G alpha subunit activation via a transforming growth factor-alpha (TGF alpha) shedding response in HEK293 cells lacking endogenous Gq/11- and G12/13- signaling.   We defined positive coupling if any member of the subfamily scored LogRAi ≥ -1 and negative coupling if all of the members scored LogRAi < -1 (Figure 3A-B). ROC analysis gives AUC = 0.78 (Figure S4A) when considering high-confidence known coupling data and suggested a threshold of LogRAi ≥ -1.0 for defining true couplings.   The score associated to this interaction has a LogRAi ≥ -1.0.

GPR39 (G protein-coupled receptor 39) up-regulates the activity of GNA14 by binding.
  Evidence (PMID 35302493; Homo sapiens, HEK-293A cell; Subtype(s): G14; Source: Bouvier; Cell line: HEK293T (Bouvier); % of 1' G protein subtype (GproteinDb merged): 77%): This study describes the development and validation of a genetically encoded ebBRET-based biosensor platform allowing live-cell mapping of GPCR-G protein coupling preferences covering 12 heterotrimeric G proteins. Profiling of 100 therapeutically relevant human GPCRs resulted in 1500 pathway-specific concentration-response curves and revealed a great diversity of coupling profiles ranging from exquisite selectivity to broad promiscuity.In our dataset, which is the first using unmodified GPCRs and Gα proteins (except for Gs), 29% of the receptors coupled to only one family, whereas others displayed more promiscuity by coupling to 2, 3, or 4 families (36%, 25%, and 10%, respectively).

GPR4 (G protein-coupled receptor 4) up-regulates the activity of GNA14 by binding.
  Evidence (PMID 35302493; Homo sapiens, HEK-293A cell; Subtype(s): G14; Source: Bouvier; Cell line: HEK293T (Bouvier); % of 1' G protein subtype (GproteinDb merged): 65%): This study describes the development and validation of a genetically encoded ebBRET-based biosensor platform allowing live-cell mapping of GPCR-G protein coupling preferences covering 12 heterotrimeric G proteins. Profiling of 100 therapeutically relevant human GPCRs resulted in 1500 pathway-specific concentration-response curves and revealed a great diversity of coupling profiles ranging from exquisite selectivity to broad promiscuity.In our dataset, which is the first using unmodified GPCRs and Gα proteins (except for Gs), 29% of the receptors coupled to only one family, whereas others displayed more promiscuity by coupling to 2, 3, or 4 families (36%, 25%, and 10%, respectively).

GPR68 (G protein-coupled receptor 68) up-regulates the activity of GNA14 by binding.
  Evidence (PMID 35302493; Homo sapiens, HEK-293A cell; Subtype(s): G14; Source: Bouvier; Cell line: HEK293T (Bouvier); % of 1' G protein subtype (GproteinDb merged): 98%): This study describes the development and validation of a genetically encoded ebBRET-based biosensor platform allowing live-cell mapping of GPCR-G protein coupling preferences covering 12 heterotrimeric G proteins. Profiling of 100 therapeutically relevant human GPCRs resulted in 1500 pathway-specific concentration-response curves and revealed a great diversity of coupling profiles ranging from exquisite selectivity to broad promiscuity.In our dataset, which is the first using unmodified GPCRs and Gα proteins (except for Gs), 29% of the receptors coupled to only one family, whereas others displayed more promiscuity by coupling to 2, 3, or 4 families (36%, 25%, and 10%, respectively).

GRM5 (Metabotropic glutamate receptor 5) up-regulates the activity of GNA14 by binding.
  Evidence (PMID 35302493; Homo sapiens, HEK-293A cell; Subtype(s): G14; Source: Bouvier; Cell line: HEK293T (Bouvier); % of 1' G protein subtype (GproteinDb merged): 84%): This study describes the development and validation of a genetically encoded ebBRET-based biosensor platform allowing live-cell mapping of GPCR-G protein coupling preferences covering 12 heterotrimeric G proteins. Profiling of 100 therapeutically relevant human GPCRs resulted in 1500 pathway-specific concentration-response curves and revealed a great diversity of coupling profiles ranging from exquisite selectivity to broad promiscuity.In our dataset, which is the first using unmodified GPCRs and Gα proteins (except for Gs), 29% of the receptors coupled to only one family, whereas others displayed more promiscuity by coupling to 2, 3, or 4 families (36%, 25%, and 10%, respectively).

GRPR (Gastrin-releasing peptide receptor) up-regulates the activity of GNA14 by binding.
  Evidence (PMID 31160049; Homo sapiens, HEK-293A cell; GPCR-Ga dataset): Here we systematically quantified ligand-induced interactions between 148 GPCRs and all 11 unique G alpha subunit C-termini. For each receptor, we probed chimeric G alpha subunit activation via a transforming growth factor-alpha (TGF alpha) shedding response in HEK293 cells lacking endogenous Gq/11- and G12/13- signaling.   We defined positive coupling if any member of the subfamily scored LogRAi ≥ -1 and negative coupling if all of the members scored LogRAi < -1 (Figure 3A-B). ROC analysis gives AUC = 0.78 (Figure S4A) when considering high-confidence known coupling data and suggested a threshold of LogRAi ≥ -1.0 for defining true couplings.   The score associated to this interaction has a LogRAi ≥ -1.0.

HCRTR1 (Orexin/Hypocretin receptor type 1) up-regulates the activity of GNA14 by binding.
  Evidence (PMID 31160049; Homo sapiens, HEK-293A cell; GPCR-Ga dataset): Here we systematically quantified ligand-induced interactions between 148 GPCRs and all 11 unique G alpha subunit C-termini. For each receptor, we probed chimeric G alpha subunit activation via a transforming growth factor-alpha (TGF alpha) shedding response in HEK293 cells lacking endogenous Gq/11- and G12/13- signaling.   We defined positive coupling if any member of the subfamily scored LogRAi ≥ -1 and negative coupling if all of the members scored LogRAi < -1 (Figure 3A-B). ROC analysis gives AUC = 0.78 (Figure S4A) when considering high-confidence known coupling data and suggested a threshold of LogRAi ≥ -1.0 for defining true couplings.   The score associated to this interaction has a LogRAi ≥ -1.0.

HCRTR2 (Orexin receptor type 2) up-regulates the activity of GNA14 by binding.
  Evidence (PMID 31160049; Homo sapiens, HEK-293A cell; GPCR-Ga dataset): Here we systematically quantified ligand-induced interactions between 148 GPCRs and all 11 unique G alpha subunit C-termini. For each receptor, we probed chimeric G alpha subunit activation via a transforming growth factor-alpha (TGF alpha) shedding response in HEK293 cells lacking endogenous Gq/11- and G12/13- signaling.   We defined positive coupling if any member of the subfamily scored LogRAi ≥ -1 and negative coupling if all of the members scored LogRAi < -1 (Figure 3A-B). ROC analysis gives AUC = 0.78 (Figure S4A) when considering high-confidence known coupling data and suggested a threshold of LogRAi ≥ -1.0 for defining true couplings.   The score associated to this interaction has a LogRAi ≥ -1.0.
  Evidence (PMID 35302493; Homo sapiens, HEK-293A cell; Subtype(s): G14; Source: Bouvier; Cell line: HEK293T (Bouvier); % of 1' G protein subtype (GproteinDb merged): 94%): This study describes the development and validation of a genetically encoded ebBRET-based biosensor platform allowing live-cell mapping of GPCR-G protein coupling preferences covering 12 heterotrimeric G proteins. Profiling of 100 therapeutically relevant human GPCRs resulted in 1500 pathway-specific concentration-response curves and revealed a great diversity of coupling profiles ranging from exquisite selectivity to broad promiscuity.In our dataset, which is the first using unmodified GPCRs and Gα proteins (except for Gs), 29% of the receptors coupled to only one family, whereas others displayed more promiscuity by coupling to 2, 3, or 4 families (36%, 25%, and 10%, respectively).

HRH1 (Histamine H1 receptor) up-regulates the activity of GNA14 by binding.
  Evidence (PMID 31160049; Homo sapiens, HEK-293A cell; GPCR-Ga dataset): Here we systematically quantified ligand-induced interactions between 148 GPCRs and all 11 unique G alpha subunit C-termini. For each receptor, we probed chimeric G alpha subunit activation via a transforming growth factor-alpha (TGF alpha) shedding response in HEK293 cells lacking endogenous Gq/11- and G12/13- signaling.   We defined positive coupling if any member of the subfamily scored LogRAi ≥ -1 and negative coupling if all of the members scored LogRAi < -1 (Figure 3A-B). ROC analysis gives AUC = 0.78 (Figure S4A) when considering high-confidence known coupling data and suggested a threshold of LogRAi ≥ -1.0 for defining true couplings.   The score associated to this interaction has a LogRAi ≥ -1.0.
  Evidence (PMID 35302493; Homo sapiens, HEK-293A cell; Subtype(s): G14; Source: Bouvier; Cell line: HEK293T (Bouvier); % of 1' G protein subtype (GproteinDb merged): 95%): This study describes the development and validation of a genetically encoded ebBRET-based biosensor platform allowing live-cell mapping of GPCR-G protein coupling preferences covering 12 heterotrimeric G proteins. Profiling of 100 therapeutically relevant human GPCRs resulted in 1500 pathway-specific concentration-response curves and revealed a great diversity of coupling profiles ranging from exquisite selectivity to broad promiscuity.In our dataset, which is the first using unmodified GPCRs and Gα proteins (except for Gs), 29% of the receptors coupled to only one family, whereas others displayed more promiscuity by coupling to 2, 3, or 4 families (36%, 25%, and 10%, respectively).

HRH2 (Histamine H2 receptor) up-regulates the activity of GNA14 by binding.
  Evidence (PMID 31160049; Homo sapiens, HEK-293A cell; GPCR-Ga dataset): Here we systematically quantified ligand-induced interactions between 148 GPCRs and all 11 unique G alpha subunit C-termini. For each receptor, we probed chimeric G alpha subunit activation via a transforming growth factor-alpha (TGF alpha) shedding response in HEK293 cells lacking endogenous Gq/11- and G12/13- signaling.   We defined positive coupling if any member of the subfamily scored LogRAi ≥ -1 and negative coupling if all of the members scored LogRAi < -1 (Figure 3A-B). ROC analysis gives AUC = 0.78 (Figure S4A) when considering high-confidence known coupling data and suggested a threshold of LogRAi ≥ -1.0 for defining true couplings.   The score associated to this interaction has a LogRAi ≥ -1.0.

HTR1A (5-hydroxytryptamine receptor 1A) up-regulates the activity of GNA14 by binding.
  Evidence (PMID 35302493; Homo sapiens, HEK-293A cell; Subtype(s): G14; Source: Bouvier; Cell line: HEK293T (Bouvier); % of 1' G protein subtype (GproteinDb merged): 65%): This study describes the development and validation of a genetically encoded ebBRET-based biosensor platform allowing live-cell mapping of GPCR-G protein coupling preferences covering 12 heterotrimeric G proteins. Profiling of 100 therapeutically relevant human GPCRs resulted in 1500 pathway-specific concentration-response curves and revealed a great diversity of coupling profiles ranging from exquisite selectivity to broad promiscuity.In our dataset, which is the first using unmodified GPCRs and Gα proteins (except for Gs), 29% of the receptors coupled to only one family, whereas others displayed more promiscuity by coupling to 2, 3, or 4 families (36%, 25%, and 10%, respectively).
  Evidence (PMID 31160049; Homo sapiens; GPCR-Ga dataset): Here we systematically quantified ligand-induced interactions between 148 GPCRs and all 11 unique G alpha subunit C-termini. For each receptor, we probed chimeric G alpha subunit activation via a transforming growth factor-alpha (TGF alpha) shedding response in HEK293 cells lacking endogenous Gq/11- and G12/13- signaling.   We defined positive coupling if any member of the subfamily scored LogRAi ≥ -1 and negative coupling if all of the members scored LogRAi < -1 (Figure 3A-B). ROC analysis gives AUC = 0.78 (Figure S4A) when considering high-confidence known coupling data and suggested a threshold of LogRAi ≥ -1.0 for defining true couplings.   The score associated to this interaction has a LogRAi ≥ -1.0.

HTR1B (5-hydroxytryptamine receptor 1B) up-regulates the activity of GNA14 by binding.
  Evidence (PMID 31160049; Homo sapiens, HEK-293A cell; GPCR-Ga dataset): Here we systematically quantified ligand-induced interactions between 148 GPCRs and all 11 unique G alpha subunit C-termini. For each receptor, we probed chimeric G alpha subunit activation via a transforming growth factor-alpha (TGF alpha) shedding response in HEK293 cells lacking endogenous Gq/11- and G12/13- signaling.   We defined positive coupling if any member of the subfamily scored LogRAi ≥ -1 and negative coupling if all of the members scored LogRAi < -1 (Figure 3A-B). ROC analysis gives AUC = 0.78 (Figure S4A) when considering high-confidence known coupling data and suggested a threshold of LogRAi ≥ -1.0 for defining true couplings.   The score associated to this interaction has a LogRAi ≥ -1.0.

HTR1D (5-hydroxytryptamine receptor 1D) up-regulates the activity of GNA14 by binding.
  Evidence (PMID 31160049; Homo sapiens; GPCR-Ga dataset): Here we systematically quantified ligand-induced interactions between 148 GPCRs and all 11 unique G alpha subunit C-termini. For each receptor, we probed chimeric G alpha subunit activation via a transforming growth factor-alpha (TGF alpha) shedding response in HEK293 cells lacking endogenous Gq/11- and G12/13- signaling.   We defined positive coupling if any member of the subfamily scored LogRAi ≥ -1 and negative coupling if all of the members scored LogRAi < -1 (Figure 3A-B). ROC analysis gives AUC = 0.78 (Figure S4A) when considering high-confidence known coupling data and suggested a threshold of LogRAi ≥ -1.0 for defining true couplings.   The score associated to this interaction has a LogRAi ≥ -1.0.

HTR2A (5-hydroxytryptamine receptor 2A) up-regulates the activity of GNA14 by binding.
  Evidence (PMID 31160049; Homo sapiens, HEK-293A cell; GPCR-Ga dataset): Here we systematically quantified ligand-induced interactions between 148 GPCRs and all 11 unique G alpha subunit C-termini. For each receptor, we probed chimeric G alpha subunit activation via a transforming growth factor-alpha (TGF alpha) shedding response in HEK293 cells lacking endogenous Gq/11- and G12/13- signaling.   We defined positive coupling if any member of the subfamily scored LogRAi ≥ -1 and negative coupling if all of the members scored LogRAi < -1 (Figure 3A-B). ROC analysis gives AUC = 0.78 (Figure S4A) when considering high-confidence known coupling data and suggested a threshold of LogRAi ≥ -1.0 for defining true couplings.   The score associated to this interaction has a LogRAi ≥ -1.0.
  Evidence (PMID 35302493; Homo sapiens, HEK-293A cell; Subtype(s): G14; Source: Bouvier; Cell line: HEK293T (Bouvier); % of 1' G protein subtype (GproteinDb merged): 100%): This study describes the development and validation of a genetically encoded ebBRET-based biosensor platform allowing live-cell mapping of GPCR-G protein coupling preferences covering 12 heterotrimeric G proteins. Profiling of 100 therapeutically relevant human GPCRs resulted in 1500 pathway-specific concentration-response curves and revealed a great diversity of coupling profiles ranging from exquisite selectivity to broad promiscuity.In our dataset, which is the first using unmodified GPCRs and Gα proteins (except for Gs), 29% of the receptors coupled to only one family, whereas others displayed more promiscuity by coupling to 2, 3, or 4 families (36%, 25%, and 10%, respectively).

HTR2B (5-hydroxytryptamine receptor 2B) up-regulates the activity of GNA14 by binding.
  Evidence (PMID 31160049; Homo sapiens, HEK-293A cell; GPCR-Ga dataset): Here we systematically quantified ligand-induced interactions between 148 GPCRs and all 11 unique G alpha subunit C-termini. For each receptor, we probed chimeric G alpha subunit activation via a transforming growth factor-alpha (TGF alpha) shedding response in HEK293 cells lacking endogenous Gq/11- and G12/13- signaling.   We defined positive coupling if any member of the subfamily scored LogRAi ≥ -1 and negative coupling if all of the members scored LogRAi < -1 (Figure 3A-B). ROC analysis gives AUC = 0.78 (Figure S4A) when considering high-confidence known coupling data and suggested a threshold of LogRAi ≥ -1.0 for defining true couplings.   The score associated to this interaction has a LogRAi ≥ -1.0.
  Evidence (PMID 35302493; Homo sapiens, HEK-293A cell; Subtype(s): G14; Source: Bouvier; Cell line: HEK293T (Bouvier); % of 1' G protein subtype (GproteinDb merged): 97%): This study describes the development and validation of a genetically encoded ebBRET-based biosensor platform allowing live-cell mapping of GPCR-G protein coupling preferences covering 12 heterotrimeric G proteins. Profiling of 100 therapeutically relevant human GPCRs resulted in 1500 pathway-specific concentration-response curves and revealed a great diversity of coupling profiles ranging from exquisite selectivity to broad promiscuity.In our dataset, which is the first using unmodified GPCRs and Gα proteins (except for Gs), 29% of the receptors coupled to only one family, whereas others displayed more promiscuity by coupling to 2, 3, or 4 families (36%, 25%, and 10%, respectively).

HTR2C (5-hydroxytryptamine receptor 2C) up-regulates the activity of GNA14 by binding.
  Evidence (PMID 31160049; Homo sapiens, HEK-293A cell; GPCR-Ga dataset): Here we systematically quantified ligand-induced interactions between 148 GPCRs and all 11 unique G alpha subunit C-termini. For each receptor, we probed chimeric G alpha subunit activation via a transforming growth factor-alpha (TGF alpha) shedding response in HEK293 cells lacking endogenous Gq/11- and G12/13- signaling.   We defined positive coupling if any member of the subfamily scored LogRAi ≥ -1 and negative coupling if all of the members scored LogRAi < -1 (Figure 3A-B). ROC analysis gives AUC = 0.78 (Figure S4A) when considering high-confidence known coupling data and suggested a threshold of LogRAi ≥ -1.0 for defining true couplings.   The score associated to this interaction has a LogRAi ≥ -1.0.

HTR4 (5-hydroxytryptamine receptor 4) up-regulates the activity of GNA14 by binding.
  Evidence (PMID 31160049; Homo sapiens, HEK-293A cell; GPCR-Ga dataset): Here we systematically quantified ligand-induced interactions between 148 GPCRs and all 11 unique G alpha subunit C-termini. For each receptor, we probed chimeric G alpha subunit activation via a transforming growth factor-alpha (TGF alpha) shedding response in HEK293 cells lacking endogenous Gq/11- and G12/13- signaling.   We defined positive coupling if any member of the subfamily scored LogRAi ≥ -1 and negative coupling if all of the members scored LogRAi < -1 (Figure 3A-B). ROC analysis gives AUC = 0.78 (Figure S4A) when considering high-confidence known coupling data and suggested a threshold of LogRAi ≥ -1.0 for defining true couplings.   The score associated to this interaction has a LogRAi ≥ -1.0.

HTR6 (5-hydroxytryptamine receptor 6) up-regulates the activity of GNA14 by binding.
  Evidence (PMID 31160049; Homo sapiens, HEK-293A cell; GPCR-Ga dataset): Here we systematically quantified ligand-induced interactions between 148 GPCRs and all 11 unique G alpha subunit C-termini. For each receptor, we probed chimeric G alpha subunit activation via a transforming growth factor-alpha (TGF alpha) shedding response in HEK293 cells lacking endogenous Gq/11- and G12/13- signaling.   We defined positive coupling if any member of the subfamily scored LogRAi ≥ -1 and negative coupling if all of the members scored LogRAi < -1 (Figure 3A-B). ROC analysis gives AUC = 0.78 (Figure S4A) when considering high-confidence known coupling data and suggested a threshold of LogRAi ≥ -1.0 for defining true couplings.   The score associated to this interaction has a LogRAi ≥ -1.0.

HTR7 (5-hydroxytryptamine receptor 7) up-regulates the activity of GNA14 by binding.
  Evidence (PMID 31160049; Homo sapiens, HEK-293A cell; GPCR-Ga dataset): Here we systematically quantified ligand-induced interactions between 148 GPCRs and all 11 unique G alpha subunit C-termini. For each receptor, we probed chimeric G alpha subunit activation via a transforming growth factor-alpha (TGF alpha) shedding response in HEK293 cells lacking endogenous Gq/11- and G12/13- signaling.   We defined positive coupling if any member of the subfamily scored LogRAi ≥ -1 and negative coupling if all of the members scored LogRAi < -1 (Figure 3A-B). ROC analysis gives AUC = 0.78 (Figure S4A) when considering high-confidence known coupling data and suggested a threshold of LogRAi ≥ -1.0 for defining true couplings.   The score associated to this interaction has a LogRAi ≥ -1.0.

KISS1R (KiSS-1 receptor) up-regulates the activity of GNA14 by binding.
  Evidence (PMID 31160049; Homo sapiens, HEK-293A cell; GPCR-Ga dataset): Here we systematically quantified ligand-induced interactions between 148 GPCRs and all 11 unique G alpha subunit C-termini. For each receptor, we probed chimeric G alpha subunit activation via a transforming growth factor-alpha (TGF alpha) shedding response in HEK293 cells lacking endogenous Gq/11- and G12/13- signaling.   We defined positive coupling if any member of the subfamily scored LogRAi ≥ -1 and negative coupling if all of the members scored LogRAi < -1 (Figure 3A-B). ROC analysis gives AUC = 0.78 (Figure S4A) when considering high-confidence known coupling data and suggested a threshold of LogRAi ≥ -1.0 for defining true couplings.   The score associated to this interaction has a LogRAi ≥ -1.0.

LPAR (protein family: LPAR1, LPAR2, LPAR3) up-regulates the activity of GNA14 by binding.
  Evidence (PMID 31160049; Homo sapiens, HEK-293A cell; GPCR-Ga dataset): Here we systematically quantified ligand-induced interactions between 148 GPCRs and all 11 unique G alpha subunit C-termini. For each receptor, we probed chimeric G alpha subunit activation via a transforming growth factor-alpha (TGF alpha) shedding response in HEK293 cells lacking endogenous Gq/11- and G12/13- signaling.   We defined positive coupling if any member of the subfamily scored LogRAi ≥ -1 and negative coupling if all of the members scored LogRAi < -1 (Figure 3A-B). ROC analysis gives AUC = 0.78 (Figure S4A) when considering high-confidence known coupling data and suggested a threshold of LogRAi ≥ -1.0 for defining true couplings.   The score associated to this interaction has a LogRAi ≥ -1.0.

LPAR1 (Lysophosphatidic acid receptor 1) up-regulates the activity of GNA14 by binding.
  Evidence (PMID 35302493; Homo sapiens, HEK-293A cell; Subtype(s): G14; Source: Bouvier; Cell line: HEK293T (Bouvier); % of 1' G protein subtype (GproteinDb merged): 55%): This study describes the development and validation of a genetically encoded ebBRET-based biosensor platform allowing live-cell mapping of GPCR-G protein coupling preferences covering 12 heterotrimeric G proteins. Profiling of 100 therapeutically relevant human GPCRs resulted in 1500 pathway-specific concentration-response curves and revealed a great diversity of coupling profiles ranging from exquisite selectivity to broad promiscuity.In our dataset, which is the first using unmodified GPCRs and Gα proteins (except for Gs), 29% of the receptors coupled to only one family, whereas others displayed more promiscuity by coupling to 2, 3, or 4 families (36%, 25%, and 10%, respectively).
  Evidence (PMID 31160049; Homo sapiens, HEK-293A cell; GPCR-Ga dataset): Here we systematically quantified ligand-induced interactions between 148 GPCRs and all 11 unique G alpha subunit C-termini. For each receptor, we probed chimeric G alpha subunit activation via a transforming growth factor-alpha (TGF alpha) shedding response in HEK293 cells lacking endogenous Gq/11- and G12/13- signaling.   We defined positive coupling if any member of the subfamily scored LogRAi ≥ -1 and negative coupling if all of the members scored LogRAi < -1 (Figure 3A-B). ROC analysis gives AUC = 0.78 (Figure S4A) when considering high-confidence known coupling data and suggested a threshold of LogRAi ≥ -1.0 for defining true couplings.   The score associated to this interaction has a LogRAi ≥ -1.0.

LPAR2 (Lysophosphatidic acid receptor 2) up-regulates the activity of GNA14 by binding.
  Evidence (PMID 31160049; Homo sapiens, HEK-293A cell; GPCR-Ga dataset): Here we systematically quantified ligand-induced interactions between 148 GPCRs and all 11 unique G alpha subunit C-termini. For each receptor, we probed chimeric G alpha subunit activation via a transforming growth factor-alpha (TGF alpha) shedding response in HEK293 cells lacking endogenous Gq/11- and G12/13- signaling.   We defined positive coupling if any member of the subfamily scored LogRAi ≥ -1 and negative coupling if all of the members scored LogRAi < -1 (Figure 3A-B). ROC analysis gives AUC = 0.78 (Figure S4A) when considering high-confidence known coupling data and suggested a threshold of LogRAi ≥ -1.0 for defining true couplings.   The score associated to this interaction has a LogRAi ≥ -1.0.
  Evidence (PMID 35302493; Homo sapiens, HEK-293A cell; Subtype(s): G14; Source: Bouvier; Cell line: HEK293T (Bouvier); % of 1' G protein subtype (GproteinDb merged): 81%): This study describes the development and validation of a genetically encoded ebBRET-based biosensor platform allowing live-cell mapping of GPCR-G protein coupling preferences covering 12 heterotrimeric G proteins. Profiling of 100 therapeutically relevant human GPCRs resulted in 1500 pathway-specific concentration-response curves and revealed a great diversity of coupling profiles ranging from exquisite selectivity to broad promiscuity.In our dataset, which is the first using unmodified GPCRs and Gα proteins (except for Gs), 29% of the receptors coupled to only one family, whereas others displayed more promiscuity by coupling to 2, 3, or 4 families (36%, 25%, and 10%, respectively).

LPAR3 (Lysophosphatidic acid receptor 3) up-regulates the activity of GNA14 by binding.
  Evidence (PMID 31160049; Homo sapiens, HEK-293A cell; GPCR-Ga dataset): Here we systematically quantified ligand-induced interactions between 148 GPCRs and all 11 unique G alpha subunit C-termini. For each receptor, we probed chimeric G alpha subunit activation via a transforming growth factor-alpha (TGF alpha) shedding response in HEK293 cells lacking endogenous Gq/11- and G12/13- signaling.   We defined positive coupling if any member of the subfamily scored LogRAi ≥ -1 and negative coupling if all of the members scored LogRAi < -1 (Figure 3A-B). ROC analysis gives AUC = 0.78 (Figure S4A) when considering high-confidence known coupling data and suggested a threshold of LogRAi ≥ -1.0 for defining true couplings.   The score associated to this interaction has a LogRAi ≥ -1.0.

LPAR4 (Lysophosphatidic acid receptor 4) up-regulates the activity of GNA14 by binding.
  Evidence (PMID 31160049; Homo sapiens, HEK-293A cell; GPCR-Ga dataset): Here we systematically quantified ligand-induced interactions between 148 GPCRs and all 11 unique G alpha subunit C-termini. For each receptor, we probed chimeric G alpha subunit activation via a transforming growth factor-alpha (TGF alpha) shedding response in HEK293 cells lacking endogenous Gq/11- and G12/13- signaling.   We defined positive coupling if any member of the subfamily scored LogRAi ≥ -1 and negative coupling if all of the members scored LogRAi < -1 (Figure 3A-B). ROC analysis gives AUC = 0.78 (Figure S4A) when considering high-confidence known coupling data and suggested a threshold of LogRAi ≥ -1.0 for defining true couplings.   The score associated to this interaction has a LogRAi ≥ -1.0.